Pathway figure: Ferulic Acid Supplementation Increases Lifespan and Stress Resistance via Insulin/IGF-1 Signaling Pathway in C. elegans
Paper: Ferulic Acid Supplementation Increases Lifespan and Stress Resistance via Insulin/IGF-1 Signaling Pathway in C. elegans. Hui Li, et al. Int J Mol Sci. 2021 Apr;22(8):4279. PMC8074393, F8
Possible Caenorhabditis elegans genes, matched automatically to the figure's text: isp-1, mev-1, eat-2, sod-3, gst-4, lgg-1, hsp-16.2, hlh-30, daf-16, daf-2, hsf-1, skn-1

Caption: Schematic representation of mechanism of FA extended lifespan.
